CcpA regulon
Lactobacillus casei BL23, CollecTF

Regulator gene: Q03AX7

Repressed targets (4):
Operon LCABL_07260 to LCABL_07290
  - LCABL_07260: site ATAAAACGTTTACA at NC_010999.1:723749-723762, GUS reporter gene assay, Visual sequence inspection, PMID 9352913
  - LCABL_07270
  - LCABL_07280
  - LCABL_07290
